YLR126C (SGD:S000004116)
Organism: Saccharomyces cerevisiae S288C
Type: Gene Ontology causal activity model

Annotated activities:
- YLR126C has no recorded molecular function [GO_REF:0000015]
- YLR126C acts in intracellular monoatomic cation homeostasis [PMID 14534306]
Other statements:
- YLR126C (located in cytoplasm) [PMID 22842922]
- YLR126C (located in nuclear periphery) [PMID 25817432]
- YLR126C (located in nucleus) [PMID 22842922]